AT5G63170, GDSL esterase/lipase (Arabidopsis thaliana)
======================================================

Lipid-related gene in the LIPID MAPS Proteome Database (LMP010335). Gene ID 836438. UniProt Q9FMK6.

Synonyms: MDC12.14; MDC12_14
Alternate names: GDSL esterase/lipase
EC Number: 3.1.1.-
Similarity: Belongs to the 'GDSL' lipolytic enzyme family. {ECO:0000305}.
Subcellular Location: Secreted {ECO:0000305}.
BioCyc pathways: triacylglycerol degradation
GO function: lipase activity (IEA)
GO process: lipid catabolic process (IEA)
GO component: extracellular region (IEA)
Domains: Lipase, GDSL; Lipase, GDSL, active site